5 reactions in ModelSEED biochemistry, ordered through shared intermediates.

1. copal-8-ol diphosphate hydratase (rxn22126): H2O + Geranylgeranyl diphosphate => (13E)-8alpha-hydroxylabda-13-en-15-yl diphosphate. EC 4.2.1.133
2. RXN-11773.c (rxn22127): H2O + 2 H+ + (13E)-8alpha-hydroxylabda-13-en-15-yl diphosphate => PPi + labd-13-en-8alpha-,15 diol
3. RXN-11774.c (rxn22128): (13E)-8alpha-hydroxylabda-13-en-15-yl diphosphate => PPi + manoyl oxide. EC 4.2.3.190
4. RXN-11775.c (rxn22129): (13E)-8alpha-hydroxylabda-13-en-15-yl diphosphate => PPi + 13-epi manoyl oxide
5. unnamed reaction (rxn47264): H2O + (13E)-8alpha-hydroxylabda-13-en-15-yl diphosphate + Donor-H2 <=> PPi + Acceptor + labd-13-en-8alpha-,15 diol

Name of this MetaCyc pathway: labdane-type diterpenes biosynthesis
Classes: Diterpenoid Biosynthesis; Terpenoid Biosynthesis; Secondary Metabolite Biosynthesis